MGST2 (Homo sapiens): relations recorded in KEGG
The pairs below are inferred automatically from reactions and complexes. Any citations are for those, not for the pair itself.

MGST2 catalyses a step that follows the step catalysed by GLO1; HAGH.
MGST2 catalyses a step that precedes the step catalysed by GLO1.